Pathway figure: NUDT2 Disruption Elevates Diadenosine Tetraphosphate (Ap4A) and Down-Regulates Immune Response and Cancer Promotion Genes
Paper: NUDT2 Disruption Elevates Diadenosine Tetraphosphate (Ap4A) and Down-Regulates Immune Response and Cancer Promotion Genes. Andrew S. Marriott, et al. PLoS One. 2016;11(5):e0154674. PMC4856261, Fig 6
Candidate Homo sapiens genes, from OCR of the figure and alias matching: EGF, NGF, CD40, 100187907, TIRAP, MYD88, LCK, FADD, TRADD, ZAP70, TNFAIP3, UBE2V1, PLCG2, TAB2, TAB3, CARD11, TAB1, TNIP1, HDAC1, HDAC2

Caption: . Canonical pathway for transcriptional activation by NFκB Explanation of symbols as in .
